Simplified figure depicting the roles of RORC consensus pathway members, adapted from Yu et al
Decreased RORC expression and downstream signaling in HTLV‐1‐associated adult T‐cell lymphoma/leukemia uncovers an antiproliferative IL17 link: A potential target for immunotherapy?. Kritika Subramanian, et al. Int J Cancer. 2019 Apr 1;144(7):1664-1675. PMC6590643, F4

(a) Simplified figure depicting the roles of RORC consensus pathway members, adapted from Yu et al. (2009) and Muranski and Restifo (2013). The figure was produced using Servier Medical Art (http://www.servier.com) and edited using Inkscape software. (b) The RORC consensus pathway was validated using STRING protein–protein interaction, GO biological process and KEGG pathway enrichment analysis. Significant enrichment (genome‐wide FDR < 0.05) is shown for “Positive regulation of cytokine production” (red), “Regulation of T‐helper cell differentiation” (purple), “Th17 immune response” (green), “Jak‐STAT signaling pathway” (yellow), “Pathways in cancer” (magenta), “HTLV‐1 infection” (dark green) and “Viral carcinogenesis” (turquoise). [Color figure can be viewed at wileyonlinelibrary.com]

Possible Homo sapiens genes, matched automatically to the figure's text: IL21, BATF, IL23A, IL17F, RORC, FOXP3, BCL6, TGFB1, TH, STAT3, IRF4, RARA, SLC2A1, SOCS1
